Flizasertib (USAN/INN)
KEGG drug D12821

[Properties]
Formula: C15H14FN3O
Exact mass: 271.1121
Mol weight: 271.29

[Efficacy]
Anti-inflammatory, Autoimmune disease treatment, Receptor interacting serine/ threonine kinase 1 inhibitor

[Targets]
RIPK1

[Pathways of the targets]
NF-kappa B signaling pathway (hsa04064)
Apoptosis (hsa04210)
Necroptosis (hsa04217)
Toll-like receptor signaling pathway (hsa04620)
NOD-like receptor signaling pathway (hsa04621)
RIG-I-like receptor signaling pathway (hsa04622)
Cytosolic DNA-sensing pathway (hsa04623)
TNF signaling pathway (hsa04668)

[Classification]
Target-based classification of drugs > Protein kinases > Serine/threonine kinases > TKL group > RIPK1

[Comment]
Treatment of inflammatory and autoimmune diseases and disorders

[Cross-references]
CAS: 2268739-68-8
PubChem: 497621234
